Candidate Homo sapiens genes, from OCR of the figure and alias matching: MIR335, SFRP2, MALAT1, ERFL, BDNF, ARC, TRAF6, EZH2, LRP2, DLL3, FXR2, NR4A1, NPAS4, SOX2, PRRC2A

Caption: Illustration of the regulatory network of METTL3 in the nervous system. The targets and signaling pathways of METTL3 in neurophysiological and neuropathological events are summarized. We found that low expression of METTL3 exhibits different effects, which exert beneficial roles to promote neurological events such as promoting neurogenesis, while possibly exacerbating neuropathological events, such as worsening GBM. Blue wording, targets. Purple wording, signaling pathways. Solid box, neurophysiological events. Dotted box, neuropathological events. METTL3, methyltransferase-like3; METTL3 downregulation facilitated glioma (GBM) occurrence by altering the PI3K/Akt pathway, and promoted glioma development via activating the Notch pathway that targeted NOTCH3, DLL3, and HES1; AD, METTL3 downregulation worsens Aβ-induced synaptic damage in Alzheimer’s disease (AD) via m6A signaling that is mainly targeted to upregulation of PSD95; downregulation of METTL3 significantly affected angiogenesis of human endothelial cells in arteriovenous malformation (AVM) by reducing the level of hNotch E3ue and activating the Notch signaling pathway; METTL3 downregulation participates in sevoflurane-induced postoperative cognitive dysfunction (POCD) via suppressing the MAPK/ERK pathway that targeted BDNF, SOX2, and SYN1; METTL3 downregulation triggered traumatic brain injury (TBI) development via the MAPK signaling pathway that downregulated SOX21 expression; NP, METTL3 downregulation triggers neuropathic pain (NP) occurrence via the miR-150/BDNF pathway; METTL3 downregulation triggers acute ischemic stroke (AIS) occurrence via the miR-335/Erf1 axis. NOTCH3, Notch homolog 3; DLL3, Delta-like 3; PSD95, postsynaptic density protein 95; hNotch E3ue, heterodimeric Notch E3 ubiquitin ligase; BDNF, neurotrophic factor; SYN1, synapsin 1; IEGs, immediate early genes; Ezh2, enhancer of Zeste homolog 2.
Paper: The Regulatory Network of METTL3 in the Nervous System: Diagnostic Biomarkers and Therapeutic Targets. Xiaojuan Su, et al. Biomolecules. 2023 Apr;13(4). PMC10135467, F2
Pathway figure: Illustration of the regulatory network of METTL3 in the nervous system
